# 6-phosphofructokinase, ML3 heterotetramer
Organism: Homo sapiens
Complex Portal accession: CPX-2000
Also called: PFK-ML3; 6-phosphofructokinase; phosphofructokinase; phosphohexokinase; 6PF-1-K; Pfk-1; PFK
Assembly: Heterotetramer

Catalyzes the phosphorylation of fructose 6-phosphate to fructose 1,6-bisphosphate in the presence of MgATP, the first irreversible step for glycolysis. Present in the erythrocyte.

Gene Ontology: 6-phosphofructokinase complex (GO:0005945); 6-phosphofructokinase activity (GO:0003872); glycolytic process (GO:0006096)

Components:
- PFKM (ATP-dependent 6-phosphofructokinase, muscle type, UniProt P08237), 1 copy
- PFKL (ATP-dependent 6-phosphofructokinase, liver type, UniProt P17858), 3 copies

EC: 2.7.1.11
Reactome: R-HSA-70461
Evidence: physical interaction evidence used in manual assertion (ECO:0000353); intact:EBI-514807
References: PMID 11949936